Coclaurine (cpd03789) in ModelSEED biochemistry

formula C17H20NO3, charge 1, mass 285.0; SMILES COc1cc2c(cc1O)C(Cc1ccc(O)cc1)[NH2+]CC2; InChIKey LVVKXRQZSRUVPY-UHFFFAOYSA-O

Synonyms: (1S)-7-hydroxy-1-(4-hydroxybenzyl)-6-methoxy-1,2,3,4-tetrahydroisoquinolinium; (R,S)-Coclaurine; (S)-coclaurine; 6-Methoxy-7-hydroxy-1-[(4-hydroxyphenyl)methyl]-1,2,3,4- tetrahydroisoquinoline; 6-Methoxy-7-hydroxy-1-[(4-hydroxyphenyl)methyl]-1,2,3,4-tetrahydroisoquinoline; 7-hydroxy-1-(4-hydroxybenzyl)-6-methoxy-1,2,3,4-tetrahydroisoquinolinium; dl-Coclaurine

KEGG C06348; MetaCyc S-COCLAURINE; ChEBI 58481

Formed in:
- S-Adenosyl-L-methionine + Norcoclaurine <=> S-Adenosyl-homocysteine + H+ + Coclaurine (rxn03500, EC 2.1.1.128)
Consumed in:
- S-Adenosyl-L-methionine + Coclaurine <=> S-Adenosyl-homocysteine + H+ + (S)-N-Methylcoclaurine (rxn17413, EC 2.1.1.140)
- Coclaurine + an unknown oxygen source <=> 6-O-Methylnorlaudanosoline (rxn40788)
- NADP + Coclaurine <=> NADPH + H+ + (4'R)-11'-hydroxy-10'-methoxy-5'-azaspiro[cyclohexane-1,2'-tricyclo[6.3.1.04,12]dodecane]-'(12'),2,5,8',10'-pentaen-4-one (rxn41679)
- O2 + Coclaurine + Reduced flavin <=> H2O + H+ + 6-O-Methylnorlaudanosoline + Flavin (rxn60168)